Organism: Staphylococcus aureus (strain N315)

Sub-pathway: D-fructose 6-phosphate from N-acetylneuraminate
Step 1 of 5: N-acetylneuraminate lyase, gene nanA (SA0304), UniProt P99123, EC 4.1.3.3
  aceneuramate = aldehydo-N-acetyl-D-mannosamine + pyruvate [RHEA:23296]
  Location: Cytoplasm
  Evidence for the pathway: by sequence model
Step 3 of 5: N-acetylmannosamine-6-phosphate 2-epimerase, gene nanE (SA0307), UniProt P65517, EC 5.1.3.9
  an N-acyl-D-mannosamine 6-phosphate => an N-acyl-D-glucosamine 6-phosphate [RHEA:23932]
  aldehydo-N-acetyl-D-mannosamine 6-phosphate => N-acetyl-D-glucosamine 6-phosphate [RHEA:25257]
  Evidence for the pathway: by sequence model
Step 5 of 5: Glucosamine-6-phosphate deaminase, gene nagB (SA0527), UniProt P99125, EC 3.5.99.6
  alpha-D-glucosamine 6-phosphate + H2O = beta-D-fructose 6-phosphate + NH4(+) [RHEA:12172]
  Evidence for the pathway: by sequence model

Pathway: N-acetylneuraminate degradation (amino-sugar metabolism) in Staphylococcus aureus (strain N315).
